4-Sulfobenzaldehyde (cpd04080) in ModelSEED biochemistry

formula C7H5O4S, charge -1, mass 185.0; SMILES O=Cc1ccc(S(=O)(=O)[O-])cc1; InChIKey XSAOGXMGZVFIIE-UHFFFAOYSA-M

Synonyms: 4-Formylbenzenesulfonate; 4-formylbenzenesulfonate; 4-sulphobenzaldehyde; p-sulfobenzaldehyde

KEGG C06679; MetaCyc 4-SULFOBENZALDEHYDE; ChEBI 11987

Formed in:
- NAD + 4-Sulfobenzyl alcohol <=> NADH + H+ + 4-Sulfobenzaldehyde (rxn03583, EC 1.1.1.257)
Consumed in:
- H2O + NAD + 4-Sulfobenzaldehyde => NADH + 2 H+ + 4-Sulfobenzoate (rxn03584, EC 1.2.1.62)